DTTP biosynthesis in Listeria monocytogenes serotype 4b (strain F2365)

Class: Pyrimidine metabolism

Member: Thymidylate synthase, gene thyA (LMOf2365_1904), UniProt Q71YE1, EC 2.1.1.45
  dUMP + (6R)-5,10-methylene-5,6,7,8-tetrahydrofolate = 7,8-dihydrofolate + dTMP [RHEA:12104]
  Location: Cytoplasm
  Evidence for the pathway: by sequence model
